Organism: Parasynechococcus marenigrum (strain WH8102)

Member: N-acetylmuramic acid 6-phosphate etherase, gene murQ (SYNW1266), UniProt Q7U6S0, EC 4.2.1.126
  N-acetyl-D-muramate 6-phosphate + H2O = N-acetyl-D-glucosamine 6-phosphate + (R)-lactate [RHEA:26410]
  Function: Specifically catalyzes the cleavage of the D-lactyl ether substituent of MurNAc 6-phosphate, producing GlcNAc 6-phosphate and D-lactate.
  Evidence for the pathway: by sequence model

Pathway: N-acetylmuramate degradation (amino-sugar metabolism) in Parasynechococcus marenigrum (strain WH8102).
